Automatic matches of the figure's words to Homo sapiens gene names (unchecked): IFNB1, TLR3, IFIH1, TLR1, TLR4, TLR5, TLR6, TLR8, TLR9, TLR2, TLR7, TLR10, IKBKE, IRF3, NFKB1, NFKB2, REL, RELA, RELB, EP300, OPN1LW

Caption: Type I IFN synthesis pathway and production of pro-inflammatory cytokines. Virus-responsive induction of the IFN-β promoter is directed by cytoplasmic helicases RIG-I and MDA5 []. Intracellular RNA pathogen-associated molecular patterns (PAMPs; e.g., dsRNA) are recognized by cellular pattern recognition receptors (PRRs; e.g., RIG-I, MDA5, TLR3), triggering antiviral signalling cascades. Activation of two signalling kinases TBK-1 and IKK-ε results in phosphorylation and activation of latent IRF-3 transcription factor that is subsequently translocated to the nucleus upon dimerization [,]. IRF-3 binds to p300 and CBP to form the DRAF1 transcription complex for IFN-β production. Cytoplasmic V protein is known to inhibit TBK-1 driven activation of IRF-3, whereas W protein successfully inhibits both TBK-1 and IKK-ε driven activation of IRF-3, with significant effects on TIR-domain-containing adapter-inducing interferon β (TRIF)-mediated activation [].
Paper: The Intrinsically Disordered W Protein Is Multifunctional during Henipavirus Infection, Disrupting Host Signalling Pathways and Nuclear Import. Sofiya Tsimbalyuk, et al. Cells. 2020 Aug;9(8):1913. PMC7465373, F3
Pathway figure: Type I IFN synthesis pathway and production of pro-inflammatory cytokines
